SLX1 (SGD:S000000432)
Organism: Saccharomyces cerevisiae S288C
Type: Gene Ontology causal activity model

Annotated activities:
- SLX1 has 5'-flap endonuclease activity [PMID 12832395]
- SLX1 acts in DNA-templated DNA replication [PMID 12832395]
- SLX1 has zinc ion binding [PMID 30358795]
Other statements:
- SLX1 (part of Slx1-Slx4 complex) [PMID 12832395]